Ortholog: 17-hydroxy-3-oxo-4-pregnene-20-carboxyl-CoA lyase
KEGG ortholog K25623
Symbol: ltp2
EC: 4.1.3.-

Reactions catalysed:
- 17-Hydroxy-3-oxo-4-pregnene-20-carboxyl-CoA <=> Androstenedione + Propanoyl-CoA (R13474)

Pathways:
- Steroid degradation (map00984)
- Microbial metabolism in diverse environments (map01120)

Genes in model organisms:
- Mycobacterium tuberculosis H37Rv: ltp2

Cross-references:
- COG: COG0183

References:
- Thomas ST et al. Pathway profiling in Mycobacterium tuberculosis: elucidation of cholesterol-derived catabolite and enzymes that catalyze its metabolism. J Biol Chem 286:43668-78 (2011) PMID:22045806
- Yang M et al. A distinct MaoC-like enoyl-CoA hydratase architecture mediates cholesterol catabolism in Mycobacterium tuberculosis. ACS Chem Biol 9:2632-45 (2014) PMID:25203216
